Pathway figure: Cross-talk between the NFKB and the STAT3 pathways
Paper: Molecular Cross-Talk between the NFκB and STAT3 Signaling Pathways in Head and Neck Squamous Cell Carcinoma. Cristiane H Squarize, et al. Neoplasia. 2006 Sep;8(9):733-746. PMC1584297, Figure 9
Candidate Homo sapiens genes, from OCR of the figure and alias matching: IL6, IL6R, STAT3

Caption: Proposed mechanism of cross-talk between the NFκB and the STAT3 pathways. Constitutive activation of NFκB leads to the production and secretion of cytokines such as IL-6, which acts on the gp130 cytokine receptor family in an autocrine/paracrine manner and causes the consequent activation of STAT3 in an EGFR-independent fashion. Inhibition of NFκB by IκB S32/36A diminishes the secretion of those molecules, thereby blocking the activation of the STA T3 pathway.
